Inhibition, Nuclear factor kappa B (NF-kB) leads to Diminished proliferation of activated B lymphocytes
Key event relationship 3699, AOP-Wiki
Upstream event: Inhibition, Nuclear factor kappa B (NF-kB)
Downstream event: Diminished proliferation of activated B lymphocytes

Part of:
- PPARgamma activation leads to a diminished vaccine response (AOP 618)